Pathway figure: Flavoenzymes: Versatile Catalysts in Biosynthetic Pathways
Paper: Flavoenzymes: Versatile Catalysts in Biosynthetic Pathways. Christopher T. Walsh, et al. Nat Prod Rep. ;30(1):10.1039/c2np20069d. PMC3518583, F25
Text mining of the figure suggests these Homo sapiens genes: DECR1, BMP1, PRCP, PGPEP1, BRCA2, FANCD2, PSEN1

Caption: Flavoenzyme epoxidases: (a) squalene 2,3-epoxidase; (b) Af12060 converts fumiquinazoline F to fumiquinazoline A by way of an epoxyindole/hydroxyiminium ion intermediate; (c) indole epoxidation en route from notoamide E to notoamides C and D; (d) regioselective epoxidation by Lsd18 and tandem cyclization by Lsd19 in the lasalocid pathway.
